Pathway figure: Transcriptome and Selected Metabolite Analyses Reveal Multiple Points of Ethylene Control during Tomato Fruit Development
Paper: Transcriptome and Selected Metabolite Analyses Reveal Multiple Points of Ethylene Control during Tomato Fruit Development. Rob Alba, et al. Plant Cell. 2005 Nov;17(11):2954-2965. PMC1276022, Figure 5
Candidate Homo sapiens genes, from OCR of the figure and alias matching: ACSL4, ACO1, DAP, PAQR7, KLK15, ACACB, ACACA

Caption: Transcriptional Regulation of C2H4 Biosynthesis.Seven genes thought to encode C2H4biosynthetic enzymes are expressed in a ripening-related manner, five of which are under C2H4 control.(A) Pathway of C2H4 biosynthesis in tomato.(B) Expression profiles for TS, CGS, two likely MSR homologs, SAM1, ACS2, ACS4, and ACO1. Gray lines show pseudoreplicates in the TOM1 array for the gene shown; black lines show a running mean when pseudoreplicates exist or expression of the gene shown if no pseudoreplicates exist. Only ESTs with substantial sequence homology were considered (E-value <1 × 10−10), and all EST clones have been sequence verified. The vertical dashed line denotes the breaker stage of fruit development. E4, ripening-related protein E4.
